Automatic matches of the figure's words to Homo sapiens gene names (unchecked): IGF1, INSR, IRS1, SIRT1, MTOR

Caption: The figure depicts schematically the current consensus within the biology of aging community as to pathways that are important in order to target aging and indicates at which points metformin has been shown to have effects (see text). Key take-away: outside of the cell (1, top), metformin has been shown to affect the receptors for cytokines, insulin, IGF-1, and adiponectin, all pathways that are activated with aging and, when modulated, are associated with longevity. (1) Intracellular (2, middle) metformin inhibits the inflammatory pathway and activates AMPK, increasing inhibition of mTOR, which seems to be a major target to modulate aging. Through some of these mechanisms, it also modulates oxidative stress and removes senescent cells (the mitochondrial pathways are not shown, and the mechanisms by which metformin induces senescent cell removal remain unclear). (2) These processes jointly (3, bottom) affect inflammation, cellular survival, stress defense, autophagy, and protein synthesis, which are major biological outcomes associated with aging/longevity. Adapted from .
Paper: Metformin as a Tool to Target Aging. Nir Barzilai, et al. Cell Metab. ;23(6):1060-1065. PMC5943638, Figure 1
Pathway figure: Metformin as a Tool to Target Aging
